PRPP biosynthesis

Organism: multiple species (generic pathway)
Source: PANTHER Pathway P02760

The biosynthesis of phosphoribosylpyrophosphate (PRPP) a key intermediate in nucleotide metabolism.
Website=http://www.biocyc.org/Ecoli/Pathways/
Reference: Voet and Voet Biochemistry

Steps (the source gives no order; links and order are inferred where one step's product is used by another):

Step 1: State transition
Inputs: ribose-5-phosphate
Outputs: ribose-1-phosphate
Catalyst: Phosphopentose mutase
Where:
  Phosphopentose mutase: family of Bacillus subtilis subsp. subtilis str. 168 drm; Deinococcus radiodurans R1 = ATCC 13939 = DSM 20539 deoB; Escherichia coli K-12 yhfW; Thermotoga maritima MSB8 deoB
Next: step 2

Step 2: State transition
Inputs: ATP + ribose-1-phosphate
Outputs: ADP + Ribose-1,5-bisphosphate
Catalyst: Ribose-1-phosphokinase
Next: step 3

Step 3: State transition
Inputs: Ribose-1,5-bisphosphate + ATP
Outputs: ADP + PRPP
Catalyst: Ribose-1,5-bisphosphokinase